Polypeptide chain elongation in Mesomycoplasma hyopneumoniae (strain 7448) (Mycoplasma hyopneumoniae)

Class: Protein biosynthesis

Member: Elongation factor P, gene efp (MHP7448_0427), UniProt Q4A7U4
  Location: Cytoplasm
  Function: Involved in peptide bond synthesis. Stimulates efficient translation and peptide-bond synthesis on native or reconstituted 70S ribosomes in vitro. Probably functions indirectly by altering the affinity of the ribosome for aminoacyl-tRNA, thus increasing their reactivity as acceptors for peptidyl transferase.
  Evidence for the pathway: by sequence model
